Glycine biosynthesis in Salmonella choleraesuis (strain SC-B67)

Class: Amino-acid biosynthesis

Sub-pathway: glycine from L-serine
Step 1 of 1: Serine hydroxymethyltransferase, gene glyA (SCH_2549), UniProt Q57LF7, EC 2.1.2.1
  (6R)-5,10-methylene-5,6,7,8-tetrahydrofolate + glycine + H2O = (6S)-5,6,7,8-tetrahydrofolate + L-serine [RHEA:15481]
  Cofactors: pyridoxal 5'-phosphate
  Location: Cytoplasm
  Evidence for the pathway: by sequence model
